MED7: pathway-derived functional interactions
Reactome functional interaction network. Organism: Homo sapiens.

MED7 acts on and is inhibited (-) by [activation, inhibition] TGFB1, TNF, WNT1, WNT10B.
MED7 inhibits (-) and is acted on by [activation, inhibition, same reaction] CEBPA.
MED7 is acted on by [activation] AJUBA.
MED7 is functionally linked, without direction, to [same complex, same reaction, shared input] CREBBP, HELZ2, MED1, NCOA1, NCOA2, NCOA6, RXRA.
MED7 is functionally linked, without direction, to [same complex, shared input] ASH2L, CCNC, CDK8, DPY30, EP300, FAM120B, H3-3A, H3C1, H3C15, H4C1, KDM6A, KMT2D, MED10, MED12, MED13, MED14, MED15, MED16, MED17, MED20, MED23, MED24, MED25, MED26, MED27, MED30, MED31, MED4, MED6, MED8, NCOA3, NCOA4, PAGR1, PAXIP1, PPARG, PPARGC1A, PPARGC1B, RBBP5, THRAP3, WDR5.
MED7 is functionally linked, without direction, to [same complex] CDK19, MED11, MED13L, MED18, MED19, MED21, MED22, MED28, MED29, MED9.
MED7 is functionally linked, without direction, to [same reaction] CARM1, CCND3, CDK4, CEBPB, CHD9, EBF1, PPARA, SMARCD3, TBL1X, TBL1XR1, TGS1.
MED7 is functionally linked, without direction, to [shared input] FABP4, HDAC3, NCOR1, NCOR2.
MED7 is inhibited by (-) [inhibition] CDK5.